MNXR199792: reaction in the MetaNetX namespace

Reaction: dTDP-alpha-D-forosamine (MNXM11460) + 2',3'-O-methyl-rhamnosyl tetracyclic spinosyn pseudoaglycone (MNXM97378) = dTDP (MNXM152) + 2 H(+) (MNXM1) + Spinosyn K (MNXM82603)
Mass and charge balanced.
Compounds:
- dTDP-alpha-D-forosamine (MNXM11460; chebi:90947), C18H30N3O12P2, charge -1, SMILES CC1=CN([C@H]2C[C@H](O)[C@@H](COP(=O)([O-])OP(=O)([O-])O[C@@H]3CC[C@H]([NH+](C)C)[C@@H](C)O3)O2)C(=O)NC1=O
- 2',3'-O-methyl-rhamnosyl tetracyclic spinosyn pseudoaglycone (MNXM97378; metacycM:CPD-14633), C32H48O9, charge 0, SMILES CC[C@H]1CCC[C@H](O)[C@@H](C)C(=O)C2=C[C@@H]3[C@@H](C=C[C@@H]4C[C@@H](O[C@@H]5O[C@@H](C)[C@H](O)[C@@H](OC)[C@H]5OC)C[C@@H]34)[C@@H]2CC(=O)O1
- dTDP (MNXM152; chebi:58369), C10H13N2O11P2, charge -3, SMILES CC1=CN([C@H]2C[C@H](O)[C@@H](COP(=O)([O-])OP(=O)([O-])[O-])O2)C(=O)NC1=O
- H(+) (MNXM1; mnx:PROTON), H, charge 1, SMILES [H+]
- Spinosyn K (MNXM82603; chebi:80040), C40H63NO10, charge 0, SMILES CC[C@H]1CCC[C@H](O[C@H]2CC[C@H](N(C)C)[C@@H](C)O2)[C@@H](C)C(=O)C2=C[C@@H]3[C@@H](C=C[C@@H]4C[C@@H](O[C@@H]5O[C@@H](C)[C@H](O)[C@@H](OC)[C@H]5OC)C[C@@H]34)[C@@H]2CC(=O)O1
EC numbers: 2.4.1

The same reaction in each source database:
- MetaCyc RXN-23101: 2',3'-O-methyl-rhamnosyl tetracyclic spinosyn pseudoaglycone + dTDP-alpha-D-forosamine => spinosyn K + dTDP + H+
